OSH2 (SGD:S000002177)
Organism: Saccharomyces cerevisiae S288C
Type: Gene Ontology causal activity model

Annotated activities:
- OSH2 has lipid binding [direct assay: PMID 20008566]
- OSH2 acts in endocytosis [genetic interaction: PMID 15173322]
- OSH2 acts in sterol transport [genetic interaction: PMID 16585271]
- OSH2 acts in ER to Golgi ceramide transport [mutant phenotype: PMID 24213531]
- OSH2 acts in exocytosis [genetic interaction: PMID 17004323]
- OSH2 acts in piecemeal microautophagy of the nucleus [genetic interaction: PMID 15367582]
- OSH2 acts in maintenance of cell polarity [genetic interaction: PMID 17004323]
- OSH2 has sterol transfer activity [direct assay: PMID 20008566]
Other statements:
- OSH2 (located in cell periphery) [high throughput direct assay: PMID 26928762]
- OSH2 (located in cellular bud neck) [direct assay: PMID 11408574]
- OSH2 (located in cortical endoplasmic reticulum) [direct assay: PMID 20008566]
- OSH2 (located in endoplasmic reticulum) [direct assay: PMID 12727870]
- OSH2 (located in nuclear envelope) [direct assay: PMID 25420878]
- OSH2 (located in plasma membrane) [direct assay: PMID 11408574]